A drug

## Properties
Formula: C17H16ClNO. C4H4O4
Exact mass: 401.1030
Mol weight: 401.84

## Efficacy
Antipsychotic

## Diseases
Schizophrenia
Bipolar I disorder

## Targets
HTR1A
HTR2A
HTR2C
HTR6
HTR7
DRD2

## Pathways of the targets
Neuroactive ligand-receptor interaction (hsa04080)
Serotonergic synapse (hsa04726)
Dopaminergic synapse (hsa04728)

## Metabolism
Enzyme: CYP1A2

## Interactions
CYP inhibition: CYP2D6

## Class
Neuropsychiatric agent
DG01478  Dopamine antagonist
DG01474  Dopamine D2-receptor antagonist
Metabolizing enzyme substrate
DG01892  CYP1A2 substrate
Metabolizing enzyme inhibitor
DG01645  CYP2D6 inhibitor

The drug described above: Asenapine maleate (JAN/USAN)
KEGG drug D02995
Also called: Saphris (TN)

## Classification
Anatomical Therapeutic Chemical (ATC) classification > N NERVOUS SYSTEM > N05 PSYCHOLEPTICS > N05A ANTIPSYCHOTICS > N05AH Diazepines, oxazepines, thiazepines and oxepines > N05AH05 Asenapine
USP drug classification > Antipsychotics > 2nd Generation/Atypical > Asenapine
USP drug classification > Bipolar Agents > Bipolar Agents, Other > Asenapine
Therapeutic category of drugs in Japan > 1  Agents affecting nervous system and sensory organs > 11  Agents affecting central nervous system > 117  Psychotropics > 1179  Others
Drug groups > Neuropsychiatric agent > DG01478  Dopamine antagonist > DG01474  Dopamine D2-receptor antagonist > DG03100  Asenapine
Drug groups > Metabolizing enzyme substrate > DG01892  CYP1A2 substrate > DG03100  Asenapine
Drug groups > Metabolizing enzyme inhibitor > DG01645  CYP2D6 inhibitor > DG03100  Asenapine
Target-based classification of drugs > G Protein-coupled receptors > Rhodopsin family > Dopamine > DRD2
Target-based classification of drugs > G Protein-coupled receptors > Rhodopsin family > Serotonin > HTR1A
Target-based classification of drugs > G Protein-coupled receptors > Rhodopsin family > Serotonin > HTR2A
Target-based classification of drugs > G Protein-coupled receptors > Rhodopsin family > Serotonin > HTR2C
Target-based classification of drugs > G Protein-coupled receptors > Rhodopsin family > Serotonin > HTR6
Target-based classification of drugs > G Protein-coupled receptors > Rhodopsin family > Serotonin > HTR7
New drug approvals in the USA [br08319.html] > New molecular entities and new therapeutic biological products
New drug approvals in Europe [br08329.html] > European public assessment reports (EPAR) authorised medicine
New drug approvals in Japan [br08318.html] > Drugs with new active ingredients
New drug approvals in the USA, Europe and Japan [br08328.html] > Approval dates by FDA, EMA and PMDA
Drug metabolizing enzymes and transporters [br08309.html] > Drug metabolizing enzymes

## Comment
Treatment of psychosis
Therapeutic category: 1179
ATC code: N05AH05
Chemical structure group: DG03100
Product (DG03100): D11769<US> D02995<JP/US>

## Cross-references
CAS: 85650-56-2
PubChem: 17397151
LigandBox: D02995
NIKKAJI: J349.614G
